Pathway figure: Nervous System Contributes to the Tumorigenesis and Progression of Human Digestive Tract Cancer
Paper: The Nervous System Contributes to the Tumorigenesis and Progression of Human Digestive Tract Cancer. Dayou Dai, et al. J Immunol Res. 2022;2022:9595704. PMC8920690, F1
Possible Homo sapiens genes, matched automatically to the figure's text: AR, IGF1R, SRC

Caption: The functions and molecular mechanism of GABA and its receptors in cancer development. (a) The GABARs contain 5 major subunits, and stimulation of GABAR with GABA will activate the chloride ion channel. The change of electric potential further activates the calcium ion channel and increases the intracellular calcium concentration. The activation of the PKA pathway also increases calcium concentration. The higher concentration of calcium promotes tumor cell apoptosis and activates the MAPK pathway to achieve multiple biological effects. (b) The GABBRs are G protein-coupled receptors. When agonists are combined, it will suppress the cAMP pathway and promote the PKC pathway. PKA suppression inhibits the growth of tumor, while the activation of the PLC/PKC pathway regulates multiple activities via FAK which are associated with IGF1R and RTK. The activation of PKC increases intracellular calcium concentration to induce cell apoptosis. Additionally, other signaling pathways such as YAP also participate in the process of GAGBR-dependent tumor-suppressive or oncogenic roles.
